# T-box(Asn) regulon

Organism: Clostridium perfringens ATCC 13124
Source: RegPrecise 3
Regulator type: RNA regulatory element
Size: 2 genes in 2 operons
Method: comparative genomics reconstruction; positions are relative to the first gene's start codon

Regulated operons:
- asnS. Element: TATTTACTATGAAGA... at -305 (score 98.6). Genes: asnS (CPF_2823): Asparaginyl-tRNA synthetase (EC 6.1.1.22).
- asnA. Element: ACAAAGCATTGATGG... at -446 (score 98.1). Genes: asnA (CPF_2233): Aspartate--ammonia ligase (EC 6.3.1.1).

Biological process: Amino acid metabolism
Effector: Asn-tRNA
Regulator family: RF00230
Regulog: T-box(Asn) - Clostridiaceae
